WNT10A
Organism: Homo sapiens
Protein name: Protein Wnt-10a

Receptors in cell-cell communication lists:
FZD1+LRP6: listed by CellCall (via LIANA), CellChatDB (via LIANA), CellChatDB v2, Cellinker (via LIANA), ICELLNET v2, LIANA consensus, OmniPath ligrecextra; WNT signalling; secreted signaling; KEGG: hsa04310; Wnt pathway; PMID 23209147, 28733458
FZD5+LRP6: listed by CellCall (via LIANA), CellChatDB (via LIANA), CellChatDB v2, Cellinker (via LIANA), ICELLNET v2, LIANA consensus, OmniPath ligrecextra; WNT signalling; secreted signaling; KEGG: hsa04310; Wnt pathway; PMID 23209147, 28733458
FZD8+LRP6: listed by CellCall (via LIANA), CellChatDB (via LIANA), CellChatDB v2, Cellinker (via LIANA), ICELLNET v2, LIANA consensus, OmniPath ligrecextra; WNT signalling; secreted signaling; KEGG: hsa04310; Wnt pathway; PMID 23209147, 28733458
FZD1 (Frizzled-1): listed by CellCall (via LIANA), ConnectomeDB2025, Kirouac 2010 (via LIANA), NicheNet v2, OmniPath ligrecextra, connectomeDB2020; secreted ligand; stimulation; PMID 28733458
FZD1+LRP5: listed by CellCall (via LIANA), CellChatDB (via LIANA), CellChatDB v2, ICELLNET v2, LIANA consensus, OmniPath ligrecextra; WNT signalling; secreted signaling; KEGG: hsa04310; Wnt pathway; PMID 23209147, 28733458
FZD10+LRP6: listed by CellCall (via LIANA), CellChatDB (via LIANA), CellChatDB v2, Cellinker (via LIANA), LIANA consensus, OmniPath ligrecextra; WNT signalling; secreted signaling; KEGG: hsa04310; PMID 23209147
FZD2+LRP6: listed by CellCall (via LIANA), CellChatDB (via LIANA), CellChatDB v2, Cellinker (via LIANA), LIANA consensus, OmniPath ligrecextra; WNT signalling; secreted signaling; KEGG: hsa04310; PMID 23209147
FZD3+LRP6: listed by CellCall (via LIANA), CellChatDB (via LIANA), CellChatDB v2, Cellinker (via LIANA), LIANA consensus, OmniPath ligrecextra; WNT signalling; secreted signaling; KEGG: hsa04310; PMID 23209147
FZD4+LRP6: listed by CellCall (via LIANA), CellChatDB (via LIANA), CellChatDB v2, Cellinker (via LIANA), LIANA consensus, OmniPath ligrecextra; WNT signalling; secreted signaling; KEGG: hsa04310; PMID 23209147
FZD5+LRP5: listed by CellCall (via LIANA), CellChatDB (via LIANA), CellChatDB v2, ICELLNET v2, LIANA consensus, OmniPath ligrecextra; WNT signalling; secreted signaling; KEGG: hsa04310; Wnt pathway; PMID 23209147, 28733458
FZD6+LRP6: listed by CellCall (via LIANA), CellChatDB (via LIANA), CellChatDB v2, Cellinker (via LIANA), LIANA consensus, OmniPath ligrecextra; WNT signalling; secreted signaling; KEGG: hsa04310; PMID 23209147
FZD7+LRP6: listed by CellCall (via LIANA), CellChatDB (via LIANA), CellChatDB v2, Cellinker (via LIANA), LIANA consensus, OmniPath ligrecextra; WNT signalling; secreted signaling; KEGG: hsa04310; PMID 23209147
FZD8+LRP5: listed by CellCall (via LIANA), CellChatDB (via LIANA), CellChatDB v2, ICELLNET v2, LIANA consensus, OmniPath ligrecextra; WNT signalling; secreted signaling; KEGG: hsa04310; Wnt pathway; PMID 23209147, 28733458
FZD9+LRP6: listed by CellCall (via LIANA), CellChatDB (via LIANA), CellChatDB v2, Cellinker (via LIANA), LIANA consensus, OmniPath ligrecextra; WNT signalling; secreted signaling; KEGG: hsa04310; PMID 23209147
FZD10+LRP5: listed by CellCall (via LIANA), CellChatDB (via LIANA), CellChatDB v2, LIANA consensus, OmniPath ligrecextra; WNT signalling; secreted signaling; KEGG: hsa04310; PMID 23209147
FZD2+LRP5: listed by CellCall (via LIANA), CellChatDB (via LIANA), CellChatDB v2, LIANA consensus, OmniPath ligrecextra; WNT signalling; secreted signaling; KEGG: hsa04310; PMID 23209147
FZD3+LRP5: listed by CellCall (via LIANA), CellChatDB (via LIANA), CellChatDB v2, LIANA consensus, OmniPath ligrecextra; WNT signalling; secreted signaling; KEGG: hsa04310; PMID 23209147
FZD4+LRP5: listed by CellCall (via LIANA), CellChatDB (via LIANA), CellChatDB v2, LIANA consensus, OmniPath ligrecextra; WNT signalling; secreted signaling; KEGG: hsa04310; PMID 23209147
FZD6+LRP5: listed by CellCall (via LIANA), CellChatDB (via LIANA), CellChatDB v2, LIANA consensus, OmniPath ligrecextra; WNT signalling; secreted signaling; KEGG: hsa04310; PMID 23209147
FZD7+LRP5: listed by CellCall (via LIANA), CellChatDB (via LIANA), CellChatDB v2, LIANA consensus, OmniPath ligrecextra; WNT signalling; secreted signaling; KEGG: hsa04310; PMID 23209147
FZD9+LRP5: listed by CellCall (via LIANA), CellChatDB (via LIANA), CellChatDB v2, LIANA consensus, OmniPath ligrecextra; WNT signalling; secreted signaling; KEGG: hsa04310; PMID 23209147
FZD5 (Frizzled-5): listed by CellCall (via LIANA), ConnectomeDB2025, NicheNet v2, connectomeDB2020; secreted ligand; PMID 28733458
FZD8 (Frizzled-8): listed by CellCall (via LIANA), ConnectomeDB2025, NicheNet v2, connectomeDB2020; secreted ligand; PMID 28733458
LRP6 (Low-density lipoprotein receptor-related protein 6): listed by ConnectomeDB2025, NicheNet v1, NicheNet v2; predicted; PMID 20713706
FZD10 (Frizzled-10): listed by ConnectomeDB2025, NicheNet v2; inferred from the human pair; PMID 29844390
FZD3 (Frizzled-3): listed by NicheNet v1, NicheNet v2; predicted
LRP5 (Low-density lipoprotein receptor-related protein 5): listed by NicheNet v1, NicheNet v2; predicted
FRZB (Secreted frizzled-related protein 3): listed by CellPhoneDB v5; Signaling by WNT inhibition; ligand-ligand; inhibitory; PMID 29979633
FZD2 (Frizzled-2): listed by NicheNet v2
FZD4 (Frizzled-4): listed by NicheNet v2
FZD6 (Frizzled-6): listed by NicheNet v2
FZD7 (Frizzled-7): listed by NicheNet v2
FZD9 (Frizzled-9): listed by NicheNet v2
LRP5+FZD1: listed by CellPhoneDB v5; Signaling by WNT; ligand-receptor; PMID 28733458
LRP5+FZD5: listed by CellPhoneDB v5; Signaling by WNT; ligand-receptor; PMID 28733458
LRP5+FZD7: listed by CellPhoneDB v5; Signaling by WNT; ligand-receptor; PMID 28733458
LRP5+FZD8: listed by CellPhoneDB v5; Signaling by WNT; ligand-receptor; PMID 28733458
LRP6+FZD1: listed by CellPhoneDB v5; Signaling by WNT; ligand-receptor; PMID 28733458
LRP6+FZD5: listed by CellPhoneDB v5; Signaling by WNT; ligand-receptor; PMID 28733458
LRP6+FZD7: listed by CellPhoneDB v5; Signaling by WNT; ligand-receptor; PMID 28733458
LRP6+FZD8: listed by CellPhoneDB v5; Signaling by WNT; ligand-receptor; PMID 28733458